MNXR164849: reaction in the MetaNetX namespace

Reaction: malonyl-[PedD acyl-carrier protein] (MNXM1089783) + 2 H(+) (MNXM1) + NADPH (MNXM738702) + a (2E,5R,7S)-5,7-dihydroxy-8-{2-[(2R,5R,6R)-2-hydroxy-5,6-dimethyl-4-methylideneoxan-2-yl]acetamido}-4,4-dimethyloct-2-enoyl-[PedF polyketide synthase] (MNXM743979) = a holo [PedD acyl-carrier protein] (MNXM1089797) + CO2 (MNXM13) + NADP(+) (MNXM5) + a (3S)-3-hydroxy-4-[(4R,6S)-4-hydroxy-6-({2-[(2R,5R,6R)-2-hydroxy-5,6-dimethyl-4-methylideneoxan-2-yl]acetamido}methyl)-3,3-dimethyloxan-2-yl]butanoyl-[PedF polyketide synthase] (MNXM743980)
Mass and charge balanced.
Compounds:
- malonyl-[PedD acyl-carrier protein] (MNXM1089783; metacycM:Malonyl-PedD), C17H26N3O11PS*2, charge -2, SMILES [*]N[C@@H](COP(=O)([O-])OCC(C)(C)[C@@H](O)C(=O)NCCC(=O)NCCSC(=O)CC(=O)[O-])C([*])=O
- H(+) (MNXM1; mnx:PROTON), H, charge 1, SMILES [H+]
- NADPH (MNXM738702; chebi:57783), C21H26N7O17P3, charge -4, SMILES NC(=O)C1=CN([C@@H]2O[C@H](COP(=O)([O-])OP(=O)([O-])OC[C@H]3O[C@@H](N4C=NC5=C4N=CN=C5N)[C@H](OP(=O)([O-])[O-])[C@@H]3O)[C@@H](O)[C@H]2O)C=CC1
- a (2E,5R,7S)-5,7-dihydroxy-8-{2-[(2R,5R,6R)-2-hydroxy-5,6-dimethyl-4-methylideneoxan-2-yl]acetamido}-4,4-dimethyloct-2-enoyl-[PedF polyketide synthase] (MNXM743979; metacycM:PedF-intermediate-2), C34H56N4O14PS*2, charge -1, SMILES [*]N[C@@H](COP(=O)([O-])OCC(C)(C)[C@@H](O)C(=O)NCCC(=O)NCCSC(=O)/C=C/C(C)(C)[C@H](O)C[C@H](O)CNC(=O)C[C@@]1(O)CC(=C)[C@@H](C)[C@@H](C)O1)C([*])=O
- a holo [PedD acyl-carrier protein] (MNXM1089797; metacycM:PedD-ACP), C14H25N3O8PS*2, charge -1, SMILES [*]N[C@@H](COP(=O)([O-])OCC(C)(C)[C@@H](O)C(=O)NCCC(=O)NCCS)C([*])=O
- CO2 (MNXM13; chebi:16526), CO2, charge 0, SMILES O=C=O
- NADP(+) (MNXM5; chebi:58349), C21H25N7O17P3, charge -3, SMILES NC(=O)C1=CC=C[N+]([C@@H]2O[C@H](COP(=O)([O-])OP(=O)([O-])OC[C@H]3O[C@@H](N4C=NC5=C4N=CN=C5N)[C@H](OP(=O)([O-])[O-])[C@@H]3O)[C@@H](O)[C@H]2O)=C1
- a (3S)-3-hydroxy-4-[(4R,6S)-4-hydroxy-6-({2-[(2R,5R,6R)-2-hydroxy-5,6-dimethyl-4-methylideneoxan-2-yl]acetamido}methyl)-3,3-dimethyloxan-2-yl]butanoyl-[PedF polyketide synthase] (MNXM743980; metacycM:PedF-intermediate-3), C36H60N4O15PS*2, charge -1, SMILES [*]N[C@@H](COP(=O)([O-])OCC(C)(C)[C@@H](O)C(=O)NCCC(=O)NCCSC(=O)C[C@@H](O)CC1O[C@H](CNC(=O)C[C@@]2(O)CC(=C)[C@@H](C)[C@@H](C)O2)C[C@@H](O)C1(C)C)C([*])=O

The same reaction in each source database:
- MetaCyc RXN-20488: malonyl-[PedD acyl-carrier protein] + a (2E,5R,7S)-5,7-dihydroxy-8-{2-[(2R,5R,6R)-2-hydroxy-5,6-dimethyl-4-methylideneoxan-2-yl]acetamido}-4,4-dimethyloct-2-enoyl-[PedF polyketide synthase] + NADPH + 2 H+ => a (3S)-3-hydroxy-4-[(4R,6S)-4-hydroxy-6-({2-[(2R,5R,6R)-2-hydroxy-5,6-dimethyl-4-methylideneoxan-2-yl]acetamido}methyl)-3,3-dimethyloxan-2-yl]butanoyl-[PedF polyketide synthase] + a holo [PedD acyl-carrier protein] + CO2 + NADP+
